PPP2R5B: innate immunity interactions
Curated in InnateDB. Organism: Homo sapiens.

- PPP2R5B physically interacts with Pim1 (physical interaction). anti tag coimmunoprecipitation, kidney cell line, PMID 17297438